Pdgfra+Pdgfrb
Organism: Mus musculus

Ligands in cell-cell communication lists:
Pdgfb (Platelet-derived growth factor subunit B): listed by LIANA mouse consensus
Pdgfd (Platelet-derived growth factor D): listed by LIANA mouse consensus